Angiotensin I (cpd00648) in ModelSEED biochemistry

formula C62H90N17O14, charge 1, mass 1296.0; SMILES CC[C@H](C)[C@H](NC(=O)[C@H](Cc1ccc(O)cc1)NC(=O)[C@@H](NC(=O)[C@H](CCCNC(N)=[NH2+])NC(=O)[C@@H]([NH3+])CC(=O)[O-])C(C)C)C(=O)N[C@@H](Cc1c[nH+]c[nH]1)C(=O)N1CCC[C@H]1C(=O)N[C@@H](Cc1ccccc1)C(=O)N[C@@H](Cc1cnc[nH]1)C(=O)N[C@@H](CC(C)C)C(=O)[O-]; InChIKey ORWYRWWVDCYOMK-HBZPZAIKSA-O

Synonyms: Asp-Arg-Val-Tyr-Ile-His-Pro-Phe-His-Leu; L-aspartyl-L-arginyl-L-valyl-L-tyrosyl-L-isoleucyl-L-histidyl-L-prolyl-L-phenylalanyl-L-histidyl-L-leucine; N(5)-[amino(iminio)methyl]-N(2)-[(2S)-2-azaniumyl-3-carboxylatopropanoyl]-L-ornithyl-L-valyl-L-tyrosyl-L-isoleucyl-L-histidyl-L-prolyl-L-phenylalanyl-N-[(1S)-1-carboxylato-3-methylbutyl]-L-histidinamide; angiotensin-1; proangiotensin

KEGG C00873; MetaCyc CPD-13004; ChEBI 147350

Formed in:
- H2O + Synthetic-Tetradecapeptide-Renins <=> Angiotensin I + Cleaved-Synthetic-Tetradeca-Renins (rxn18099, EC 3.4.21.54)
- Angiotensinogens <=> Angiotensin I + Cleaved-Angiotensinogen (rxn18132, EC 3.4.23.15)
- H2O [inside] + ATP [inside] + Angiotensin I [outside] => ADP [inside] + Phosphate [inside] + H+ [inside] + Angiotensin I [inside] (rxn18641, EC 3.6.3.23)
- H2O + Angiotensinogens <=> Angiotensin I + Cleaved-Angiotensinogen (rxn43177, EC 3.4.23.15)
Consumed in:
- H2O + Angiotensin I => H+ + Angiotonin + His-Leu (rxn48423)
- H2O + Angiotensin I => L-Leucine + Angiotensin (1-9) (rxn55481)
- Angiotensin I + Leu-Val-Tyr-Ser tetrapeptide => H2O + synthetic tetradecapeptide renin substrate (rxn60325)